PrPCsignaling via SFKs
Common themes in PrP signaling: the Src remains the same. Katharina Ochs, et al. Front Cell Dev Biol. 2014;2:63. PMC4211543, Figure 1

PrPCsignaling via SFKs. Known physiological roles of PrPC such as neurotransmission, embryonic cell adhesion, olfactory function, and myelination converge at the use of SFKs as intracellular signaling partners. In this model, engagement of PrPC in various cis- or trans-interactions (depicted as “pathway activation”) elicits the catalytic activity of SFKs, leading to the modulation of diverse downstream targets that include ion channels, adhesion complexes, and cytosolic signaling molecules. Phosphorylation of transmembrane SFK targets controls their cell surface expression and/or signaling properties, whereas phosphorylation of intracellular SFK targets regulates the activation of additional downstream pathways, gene transcription, and protein translation. The caption below provides concrete examples of documented components of this cascade.

Possible Homo sapiens genes, matched automatically to the figure's text: BACE1, MBP, CTNNB1, CDH1, FYN, SRC, EGFR
